Delta(14)-sterol reductase (gene TM7SF2, UniProt Q8WMV1, BMDBP00996)

Organism: Bos taurus
Type: enzyme
EC: 1.3.1.70
General function: Involved in delta14-sterol reductase activity
Specific function: Involved in the conversion of lanosterol to cholesterol.

Pathways
Steroid Biosynthesis (SMP0087233)

Associated metabolites
NADP; NADPH